Roles of Chk1 in Cell Biology and Cancer Therapy
Roles of Chk1 in Cell Biology and Cancer Therapy. Youwei Zhang, et al. Int J Cancer. ;134(5):10.1002/ijc.28226. PMC3852170, F3

The intra-molecular interaction between the N-terminal kinase domain and the C-terminal domain requires structural studies to confirm. Thus, it is shown as dash lines here. For simplicity, proteins and protein complexes involved in the signaling pathway, such as RPA, TopBP1, Tim/Tipin, are omitted in this model. The catalytic site is illustrated in open and solid stars for ‘closed’ and ‘open’ conformation, respectively. The inner and outer circles represent the nucleus and the cytoplasm, respectively. The CM1 motif bears non-canonical NES activity, facilitating nuclear export of Chk1.

Possible Homo sapiens genes, matched automatically to the figure's text: ATR, CHEK1, YWHAQ, PPA1, NES, DTL, KITLG
